CMP-2-keto-3-deoxy-D-glycero-D-galacto-nononate biosynthesis (MetaCyc pathway; reactions matched in BKMS-react)

1. ATP + D-mannose = ADP + D-mannose 6-phosphate
   enzyme: hexokinase (EC 2.7.1.1) [Homo sapiens HKDC1, HK1, HK2, HK3, GCK; Mus musculus Hkdc1, Hk1, Hk2, Hk3, Gck; Saccharomyces cerevisiae S288C HXK1, HXK2; Arabidopsis thaliana HXK1, HXK2, HXK3, At3g20040, At1g47840, At4g37840]; glucokinase (EC 2.7.1.2) [Saccharomyces cerevisiae S288C EMI2, GLK1; Escherichia coli K-12 glk; Bacillus subtilis subsp. subtilis str. 168 glcK]; fructokinase (EC 2.7.1.4) [Escherichia coli K-12 mak; Arabidopsis thaliana At2g31390, At1g06030, At1g06020, At3g59480, At4g10260, At1g66430, At5g51830, At1g50390; Bacillus subtilis subsp. subtilis str. 168 gmuE]; allose kinase (EC 2.7.1.55) [Escherichia coli K-12 alsK]; N-acylmannosamine kinase (EC 2.7.1.60) [Homo sapiens GNE, NAGK; Mus musculus Gne, Nagk; Escherichia coli K-12 nanK]; mannokinase (EC 2.7.1.7)
   note: natural substrates
   ids: KEGG R01326; MetaCyc MANNKIN-RXN; SABIO-RK 575; BRENDA BR47797
2. phosphoenolpyruvate + D-mannose 6-phosphate + H2O = 3-deoxy-D-glycero-D-galacto-non-2-ulopyranosonate 9-phosphate + phosphate
   enzyme: 3-deoxy-D-glycero-D-galacto-nonulopyranosonate 9-phosphate synthase (EC 2.5.1.132) [Homo sapiens NANS]
   note: natural substrates
   ids: MetaCyc RXN-9991; BRENDA BR51711
3. CTP + 3-deoxy-D-glycero-D-galacto-non-2-ulopyranosonate = diphosphate + CMP-3-deoxy-D-glycero-D-galacto-non-2-ulopyranosonate
   enzyme: N-acylneuraminate cytidylyltransferase (EC 2.7.7.43) [Homo sapiens CMAS; Mus musculus Cmas]; 3-deoxy-D-glycero-D-galacto-nonulopyranosonate cytidylyltransferase (EC 2.7.7.92)
   note: natural substrates
   ids: MetaCyc RXN-9993; SABIO-RK 13911; BRENDA BR51762,BS359891,BS388496,BS436442
4. 3-deoxy-D-glycero-D-galacto-non-2-ulopyranosonate 9-phosphate + H2O = 3-deoxy-D-glycero-D-galacto-non-2-ulopyranosonate + phosphate
   enzyme: 3-deoxy-D-glycero-D-galacto-nonulopyranosonate 9-phosphatase (EC 3.1.3.103); 3-deoxy-manno-octulosonate-8-phosphatase (EC 3.1.3.45) [Escherichia coli K-12 kdsC]
   note: natural substrates
   ids: MetaCyc RXN-9992; BRENDA BR51772,BS436259
Gene names in square brackets are Swiss-Prot proteins with that EC number.